Organism: Homo sapiens
Location: Cell membrane; Multi-pass membrane protein
General function: Involved in G-protein coupled receptor activity
Specific function: Senses changes in the extracellular concentration of calcium ions. The activity of this receptor is mediated by a G- protein that activates a phosphatidylinositol-calcium second messenger system
Domains: ANF_receptor (PF01094), 7tm_3 (PF00003), NCD3G (PF07562)

## Associated metabolites
Calcium; Cinacalcet (PMID 15794735, 15864123, 15884662, 16030053, 16109140, 19461861, 19261825, 19181759, 19056615, 11752352)

## Gene Ontology
Component: cell part; integral to membrane; intrinsic to membrane; membrane part
Function: signal transducer activity; molecular transducer activity; receptor activity; transmembrane receptor activity; g-protein coupled receptor activity
Process: response to stimulus; detection of calcium ion; intracellular signal transduction; second-messenger-mediated signaling; response to chemical stimulus; calcium-mediated signaling; detection of chemical stimulus; g-protein coupled receptor protein signaling pathway; cell surface receptor linked signaling pathway; signaling pathway; signaling; biological regulation; regulation of biological process; signal transduction; regulation of cellular process

## References
PMID 15489334, PMID 7759551, PMID 7677761, PMID 8756555, PMID 7673400, PMID 8613532, PMID 16513638, PMID 7916660, PMID 7874174, PMID 7726161, PMID 8675635, PMID 8698326, PMID 8733126, PMID 8813042, PMID 9298824, PMID 9253358, PMID 9253359, PMID 9661634, PMID 9920108, PMID 10487661, PMID 10023897, PMID 10843194, PMID 11762699, PMID 11161843, PMID 12050233, PMID 12107202, PMID 12241879, PMID 12574188, PMID 12915654, PMID 15531522, PMID 15579740, PMID 15551332, PMID 15879434, PMID 15572418, PMID 16598859, PMID 16608894, PMID 17473068, PMID 17698911, PMID 18756473

Protein: Extracellular calcium-sensing receptor (gene CASR, UniProt P41180, HMDBP02718, locus 3q13); also called CaSR, PCaR1, Parathyroid cell calcium-sensing receptor